Source: MetaCyc pathway diagram

Processes:
1. DHAP + NAD(P)H + H+ => NAD(P)+ + sn-glycerol 1-phosphate
2. GGPP + sn-glycerol 1-phosphate => diphosphate + GGGP
   catalysed by: phosphoglycerol geranylgeranyltransferase (needs or is activated by Zn2+, Mn2+, Mg2+)
3. GGPP + GGGP => 2,3-bis-O-(geranylgeranyl)-sn-glycerol 1-phosphate + diphosphate
   catalysed by: digeranylgeranylglyceryl phosphate synthase [plasma membrane] (needs or is activated by Mg2+ [plasma membrane])
4. a reduced ferredoxin [iron-sulfur] cluster + H+ + 2,3-bis-O-(geranylgeranyl)-sn-glycerol 1-phosphate => 2,3-bis-O-phytanyl-sn-glycerol 1-phosphate + an oxidized ferredoxin [iron-sulfur] cluster
   catalysed by: 2,3-bis-O-geranylgeranyl-sn-glycero-phospholipid reductase
5. 2,3-bis-O-phytanyl-sn-glycerol 1-phosphate + CTP + H+ => diphosphate + saturated CDP-archaeol
6. CTP + 2,3-bis-O-(geranylgeranyl)-sn-glycerol 1-phosphate + H+ => diphosphate + unsaturated CDP-archaeol
   catalysed by: CarS; CarS [plasma membrane] (needs or is activated by K+ [plasma membrane], Mg2+ [plasma membrane])

This is the pathway C20,20 CDP-archaeol biosynthesis

Identifier: PWY-6349
